putative ATP-dependent RNA helicase
KEGG ortholog K03725
EC: 5.6.2.-

## Functional classification
- KEGG Orthology (KO) > Brite Hierarchies > Protein families: genetic information processing > Messenger RNA biogenesis
- Messenger RNA biogenesis > Prokaryotic type > Archeal mRNA degradation factors > Exosome components > Others

## Cross-references
- COG: COG1202

## References
- Phung DK et al. RNA processing machineries in Archaea: the 5'-3' exoribonuclease aRNase J of the beta-CASP family is engaged specifically with the helicase ASH-Ski2 and the 3'-5' exoribonucleolytic RNA exosome machinery. Nucleic Acids Res 48:3832-3847 (2020) doi:10.1093/nar/gkaa052
